7,8-dihydroneopterin triphosphate biosynthesis in Salmonella choleraesuis (strain SC-B67)

Class: Cofactor biosynthesis

Sub-pathway: 7,8-dihydroneopterin triphosphate from GTP
Step 1 of 1: GTP cyclohydrolase 1, gene folE (SCH_2209), UniProt Q57ME6, EC 3.5.4.16
  GTP + H2O = 7,8-dihydroneopterin 3'-triphosphate + formate + H(+) [RHEA:17473]
  Evidence for the pathway: by sequence model
